Organism: Bacillus subtilis 168
Source: SubtiWiki

Genes in order:
1. gcvH (BSU_32800): glycine cleavage system protein H
2. yusG (BSU_32790): unknown

Operon: gcvH to yusG operon
